pdgfrl (ZFIN:ZDB-GENE-040426-901)
Organism: Danio rerio
Type: Gene Ontology causal activity model

Annotated activities:
- pdgfrl has identical protein binding [direct assay: PMID 18296487]
- pdgfrl has protein binding [physical interaction: PMID 18296487]